NSUN5 (Homo sapiens): relations recorded in Comparative Toxicogenomics Database
Pathway Commons computed the links between genes from records about chemicals. Many just mean that two genes share a chemical or a treatment in the cited papers.

NSUN5 has its expression controlled by INS [PMID 28628672].
NSUN5 has its state changed by OGA.
NSUN5 is affected by 17beta-estradiol [PMID 31614463]; 2-methylcholine [PMID 21179406]; 3-isobutyl-1-methyl-7H-xanthine [PMID 28628672]; 4,4'-sulfonyldiphenol [PMID 28628672]; N(alpha)-methyl-L-tryptophan [PMID 31054353]; Vitamin E [PMID 19244175]; acrylamide [PMID 32763439]; all-trans-retinoic acid [PMID 33167477]; aristolochic acid A [PMID 33212167]; benzo[a]pyrene [PMID 27901495]; bisphenol A [PMID 28628672]; bisphenol F [PMID 28628672]; butan-1-ol [PMID 29432896]; cyclosporin A [PMID 20106945, 25562108]; dexamethasone [PMID 28628672]; diazinon [PMID 22964155]; dioxygen [PMID 26516004]; doxorubicin [PMID 29803840]; enzyme inhibitor [PMID 23301498]; ethanol [PMID 29432896]; indometacin [PMID 28628672]; ivermectin [PMID 32959892]; lead(0) [PMID 31636367]; methyl methanesulfonate [PMID 23649840, 26011545]; methylmercury chloride [PMID 34089799].
NSUN5 is affected by paracetamol [PMID 21420995, 22230336]; ribonucleotide.